Cefuroxime pivoxetil (USAN)
KEGG drug D03431

Properties:
Formula: C23H28N4O11S
Exact mass: 568.1475
Mol weight: 568.56

Efficacy:
Antibacterial, Cell wall biosynthesis inhibitor

Targets:
penicillin binding protein

Pathways of the targets:
Peptidoglycan biosynthesis (ko00550)

Interactions:
Drug interaction

Class:
Antibacterial
DG01710  beta-Lactam antibiotic
DG01714  Cephalosporin skeleton group
DG01488  Cephem
DG01775  Second-generation cephalosporin
DG01804  Oxyimino beta-lactam

Classification:
Anatomical Therapeutic Chemical (ATC) classification > J ANTIINFECTIVES FOR SYSTEMIC USE > J01 ANTIBACTERIALS FOR SYSTEMIC USE > J01D OTHER BETA-LACTAM ANTIBACTERIALS > J01DC Second-generation cephalosporins > J01DC02 Cefuroxime
Anatomical Therapeutic Chemical (ATC) classification > S SENSORY ORGANS > S01 OPHTHALMOLOGICALS > S01A ANTIINFECTIVES > S01AA Antibiotics > S01AA27 Cefuroxime
Drug groups > Antibacterial > DG01710  beta-Lactam antibiotic > DG01714  Cephalosporin skeleton group > DG01488  Cephem > DG00558  Cefuroxime
Drug groups > Antibacterial > DG01775  Second-generation cephalosporin > DG00558  Cefuroxime
Drug groups > Antibacterial > DG01804  Oxyimino beta-lactam > DG00558  Cefuroxime
Antimicrobials > Antibacterials > Cell wall biosynthesis inhibitor, beta-lactam > Second-generation cephalosporin
Prodrugs [br08324.html]

Comment:
Active form of prodrug: Cefuroxime
ATC code: J01DC02 S01AA27
Chemical structure group: DG00558
Product (DG00558): D00914<JP/US> D00915<US>

Cross-references:
CAS: 100680-33-9
PubChem: 17397571
LigandBox: D03431
